MIR548D2 (Homo sapiens): relations recorded in Comparative Toxicogenomics Database

MIR548D2 is affected by chromium(6+) [PMID 35101437].